MNXR205104: reaction in the MetaNetX namespace

Reaction: tetracosanoyl-CoA (MNXM1104012) + sn-glycerol 3-phosphate (MNXM66) = 1-Acylglycerol-3P-Tetraco (MNXM1560516) + CoA (MNXM727276)
Mass and charge balanced.

The same reaction in each source database:
- VMH HMR_0518: tetracosanoyl-CoA  (n-C24:0CoA) + Glycerol 3-phosphate => Coenzyme A + 1-Acylglycerol-3P-Tetraco
